MNXR129461: amidase

Reaction: Phenylalaninoylhydroxamic acid (MNXM168883) + NH4(+) (MNXM729302) = L-phenylalanine amide (MNXM59504) + hydroxylamine (MNXM730229)
Not balanced or not checked.
EC numbers: 3.5.1.4 (amidase)

The same reaction in each source database:
- SABIO-RK 10125: Hydroxylamine + Phenylalaninamide = NH3 + Phenylalaninoylhydroxamic acid
